Curated chemical-gene interactions, Comparative Toxicogenomics Database
Organism: Homo sapiens

Interactions in context:
- CES1 protein results in increased metabolism of the compound (PMID 27633002)
- [CES1 protein results in increased metabolism of the compound] which results in increased abundance of LBQ657 (PMID 27633002)

Compound: sacubitril (MeSH C000717211)
